LINC02604 (Homo sapiens): relations recorded in Comparative Toxicogenomics Database

LINC02604 is affected by 2,2',5,5'-tetrachlorobiphenyl [PMID 36804509].